TMEM115: pathway-derived functional interactions
Reactome functional interaction network. Organism: Homo sapiens.

- TMEM115 is acted on by [expression control] ETS1, SIX5.
- TMEM115 is functionally linked, without direction, to [same complex, shared input] ANK1, ANK2, ANK3, ARCN1, BET1, BET1L, CD55, CD59, COG1, COG2, COG3, COG4, COG5, COG6, COG7, COG8, COPA, COPB1, COPB2, COPE, COPG1, COPG2, COPZ1, COPZ2, FOLR1, GOLGA2, GOLGB1, GORASP1, GOSR1, GOSR2, INS, KDELR1, RAB1B, SPTA1, SPTAN1, SPTB, SPTBN1, SPTBN2, SPTBN4, SPTBN5, STX5, TMED10, TMED2, TMED3, TMED7, TMED9, USO1, YKT6.
- TMEM115 is functionally linked, without direction, to [shared input] ACTR10, ACTR1A, CAPZA1, CAPZA2, CAPZA3, CAPZB, DCTN1, DCTN2, DCTN3, DCTN4, DCTN5, DCTN6, DYNC1H1, DYNC1I1, DYNC1I2, DYNC1LI1, DYNC1LI2, DYNLL1, DYNLL2.